Candidate Homo sapiens genes, from OCR of the figure and alias matching: GIP, BCR, CD79A, CD79B, CD40, MYD88, SYK, BTK, PTEN, TRAF3, TSC2, PDK2, PDK1, RPS6, BAD, CASP9, MDM2, CARD11, RELA, RELB

Caption: Major B-cell signaling pathways and their crosstalk. As shown in the figure, the key signaling pathways are (a) BCR, (b) NF-κB, and (c) PI3K/AKT/mTOR, as well as their regulatory roles in cellular processes.4E-BP, eukaryotic translation initiation factor 4E (eIF4E)–binding protein; AKT, protein kinase B; BAD, Bcl-xl/Bcl-2-associated death promoter; BAFF, B-cell activating factor; BAX, Bcl-2-associated X-protein; BIM, Bcl-2 Interacting Mediator of cell death; CaM, calmodulin; CARD11, caspase recruitment domain family member 11; Casp9, cysteinyl aspartate specific proteinase 9; EBV, Epstein–Barr virus; ERK, extracellular signal–related kinase; FOXO, forkhead box, class O; IKK, IκB kinase; MALT1, mucosa-associated lymphoid tissue lymphoma translocation protein 1; MDM2, murine double minute 2; Mrk, mitogen-related kinase; mTORC1/2, mammalian target of rapamycin complex 1/2; MYD88, myeloid differentiation primary response 88; NEMO, IKKγ, NIK, NF-κB-inducing kinase; NF-κB, nuclear factor-kappa-B, GSK3, glycogen synthase kinase 3; NFAT, nuclear factor of activated T cell; P53, tumor protein 53; PDK1/2, phosphoinositide-dependent protein kinase 1/2; PI3K, phosphoinositide 3-kinase; PIP2, phosphatidylinositol-(4,5)-bisphosphate; PIP3, phosphatidylinositol-(3,4,5)-trisphosphate; PTEN, phosphatase and tensin homolog, P70S6K, phosphorylation of ribosomal p70S6 kinase; Raf, rapidly accelerated fibrosarcoma; RAS, rat sarcoma; RPS6, ribosomal protein S6; RTKs, receptor tyrosine kinases; SYK, spleen tyrosine kinase; TRAF3, TNF receptor–associated factor 3; TSC2, tuberous sclerosis complex 2; TLR, Toll-like receptors; Ub, ubiquitination
Paper: Advancements in B-Cell Non-Hodgkin's Lymphoma: From Signaling Pathways to Targeted Therapies. Abdullah Alfaifi, et al. Adv Hematol. 2024;2024(NA). PMC11576080, F1
Pathway figure: Major B-cell signaling pathways and their crosstalk
